NPHP1: pathway-derived functional interactions
Reactome functional interaction network. Organism: Homo sapiens.

NPHP1 acts on [catalysis] RAB8A.
NPHP1 is acted on by [activation] SEPTIN2.
NPHP1 is functionally linked, without direction, to [same complex, shared input] ACTR1A, AHI1, AKAP9, ALMS1, B9D1, B9D2, C2CD3, CC2D2A, CDK1, CDK5RAP2, CEP131, CEP135, CEP152, CEP162, CEP164, CEP192, CEP250, CEP290, CEP41, CEP43, CEP57, CEP63, CEP70, CEP72, CEP76, CEP78, CEP83, CEP89, CETN2, CKAP5, CLASP1, CNTRL, CPAP, CSNK1D, CSNK1E, DCTN1, DCTN2, DCTN3, DYNC1H1, DYNC1I2, DYNLL1, FBF1, HAUS1, HAUS2, HAUS3, HAUS4, HAUS5, HAUS6, HAUS7, HAUS8, HSP90AA1, IQCB1, KIF24, MAPRE1, MARK4, MKS1, NDE1, NEDD1, NEK2, NINL, ODF2, OFD1, PAFAH1B1, PCM1, PCNT, PLK1, PLK4, PPP2R1A, PRKACA, PRKAR2B, RAB11A, RAB3IP, SCLT1, SDCCAG8, SFI1, SSNA1, TCTN1, TCTN2, TCTN3, TMEM216, TMEM67, TTBK2, TUBA1A, TUBA4A, TUBB, TUBB4A, TUBB4B, TUBG1, YWHAE, YWHAG.
NPHP1 is functionally linked, without direction, to [same complex] NPHP4, RPGRIP1L.